Alkanesulfonate (cpd14478) in ModelSEED biochemistry

formula CH2O3RS, charge -1, mass 95.0; SMILES *CS(=O)(=O)[O-]

Synonyms: alkanesulfonate oxoanions; alkanesulfonates; an aliphatic sulfonate; an alkanesulfonate

KEGG C15521; MetaCyc Aliphatic-Sulfonates; ChEBI 134249

Formed in:
- H2O [inside] + ATP [inside] + Alkanesulfonate [outside] => ADP [inside] + Phosphate [inside] + H+ [inside] + Alkanesulfonate [inside] (rxn47910, EC 7.6.2.o)
Consumed in:
- O2 + FMNH2 + Alkanesulfonate <=> H2O + FMN + Sulfite + RCHO (rxn07204, EC 1.14.14.5)
- O2 + FMNH2 + Alkanesulfonate <=> H2O + FMN + Sulfite + an_aldehyde (rxn49525)